L-threonine biosynthesis in Helicobacter pylori (strain J99 / ATCC 700824) (Campylobacter pylori J99)

Class: Amino-acid biosynthesis

Sub-pathway: L-threonine from L-aspartate
Step 1 of 5: Aspartokinase, gene lysC (jhp_1150), UniProt Q9ZJZ7, EC 2.7.2.4
  L-aspartate + ATP = 4-phospho-L-aspartate + ADP [RHEA:23776]
Step 2 of 5: Aspartate-semialdehyde dehydrogenase, gene asd (jhp_1114), UniProt Q9ZK28, EC 1.2.1.11
  L-aspartate 4-semialdehyde + phosphate + NADP(+) = 4-phospho-L-aspartate + NADPH + H(+) [RHEA:24284]
  Evidence for the pathway: by sequence model
Step 3 of 5: Homoserine dehydrogenase, gene hom (jhp_0761), UniProt Q9ZL20, EC 1.1.1.3
  L-aspartate 4-semialdehyde + NADPH + H(+) => L-homoserine + NADP(+) [RHEA:15761]
  L-aspartate 4-semialdehyde + NADH + H(+) => L-homoserine + NAD(+) [RHEA:15757]
  Cofactors: a metal cation
  Function: Catalyzes the conversion of L-aspartate-beta-semialdehyde (L-Asa) to L-homoserine (L-Hse), the third step in the biosynthesis of threonine and methionine from aspartate.
  Evidence for the pathway: by similarity
Step 4 of 5: Homoserine kinase, gene thrB (jhp_0375), UniProt Q9ZM48, EC 2.7.1.39
  L-homoserine + ATP = O-phospho-L-homoserine + ADP + H(+) [RHEA:13985]
  Location: Cytoplasm
  Evidence for the pathway: by sequence model
Step 5 of 5: Threonine synthase, gene thrC (jhp_0090), UniProt Q9ZMX5, EC 4.2.3.1
  O-phospho-L-homoserine + H2O = L-threonine + phosphate [RHEA:10840]
  Cofactors: pyridoxal 5'-phosphate
